Synthesis: reactions of human microbiome metabolites

Source: MiMeDB, the Microbial Metabolites Database

Reactions (main precursor => main product):
PG(18:1(9Z)/18:1(9Z)) => Glycerol; enzyme: Cardiolipin synthase A; found in 1 microbe, among them Escherichia coli; source PathBank
Glycerol 3-phosphate => Cytidine monophosphate; enzyme: CDP-diacylglycerol--glycerol-3-phosphate 3-phosphatidyltransferase; found in 1 microbe, among them Escherichia coli; source PathBank
PG(14:0/17:0cycw7c) => Ethanolamine; enzyme: Cardiolipin synthase C; found in 1 microbe, among them Escherichia coli; source PathBank
PG(14:0/15:0cyclo) => Glycerol; enzyme: Cardiolipin synthase A; found in 1 microbe, among them Escherichia coli; source PathBank
PG(17:0cycw7c/14:0) => Ethanolamine; enzyme: Cardiolipin synthase C; found in 1 microbe, among them Escherichia coli; source PathBank
PG(17:0cycw7c/14:0) => Glycerol; enzyme: Cardiolipin synthase A; found in 1 microbe, among them Escherichia coli; source PathBank
PE(14:0/16:0) => Ethanolamine; enzyme: Cardiolipin synthase C; found in 1 microbe, among them Escherichia coli; source PathBank
PG(16:0/14:0) => Glycerol; enzyme: Cardiolipin synthase A; found in 1 microbe, among them Escherichia coli; source PathBank
PE(14:0/16:1(9Z)) => Ethanolamine; enzyme: Cardiolipin synthase C; found in 1 microbe, among them Escherichia coli; source PathBank
PG(16:1(9Z)/14:0) => Glycerol; enzyme: Cardiolipin synthase A; found in 1 microbe, among them Escherichia coli; source PathBank
PE(15:0cyclo/15:0cyclo) => Ethanolamine; enzyme: Cardiolipin synthase C; found in 1 microbe, among them Escherichia coli; source PathBank
PG(15:0cyclo/15:0cyclo) => Glycerol; enzyme: Cardiolipin synthase A; found in 1 microbe, among them Escherichia coli; source PathBank
PG(19:0cycv8c/16:1(9Z)) => Ethanolamine; enzyme: Cardiolipin synthase C; found in 1 microbe, among them Escherichia coli; source PathBank
PG(19:0cycv8c/17:0cycw7c) => Ethanolamine; enzyme: Cardiolipin synthase C; found in 1 microbe, among them Escherichia coli; source PathBank
PG(19:0cycv8c/18:1(9Z)) => Ethanolamine; enzyme: Cardiolipin synthase C; found in 1 microbe, among them Escherichia coli; source PathBank
PG(19:0cycv8c/19:0cycv8c) => Ethanolamine; enzyme: Cardiolipin synthase C; found in 1 microbe, among them Escherichia coli; source PathBank
PG(14:0/15:0cyclo) => Ethanolamine; enzyme: Cardiolipin synthase C; found in 1 microbe, among them Escherichia coli; source PathBank
PG(15:0cyclo/14:0) => Ethanolamine; enzyme: Cardiolipin synthase C; found in 1 microbe, among them Escherichia coli; source PathBank
PG(15:0cyclo/14:0) => Glycerol; enzyme: Cardiolipin synthase A; found in 1 microbe, among them Escherichia coli; source PathBank
PE(15:0cyclo/16:0) => Ethanolamine; enzyme: Cardiolipin synthase C; found in 1 microbe, among them Escherichia coli; source PathBank
PG(15:0cycw5/16:0) => Glycerol; enzyme: Cardiolipin synthase A; found in 1 microbe, among them Escherichia coli; source PathBank
PG(12:0/12:0) => Glycerol; enzyme: Cardiolipin synthase A; found in 1 microbe, among them Escherichia coli; source PathBank
PG(14:0/14:0) => Glycerol; enzyme: Cardiolipin synthase A; found in 1 microbe, among them Escherichia coli; source PathBank
PG(16:0/16:0) => Glycerol; enzyme: Cardiolipin synthase A; found in 1 microbe, among them Escherichia coli; source PathBank
PG(14:0/14:0) => Ethanolamine; enzyme: Cardiolipin synthase C; found in 1 microbe, among them Escherichia coli; source PathBank
PG(17:0cycw7c/10:0(3-OH)) => Glycerol; enzyme: Cardiolipin synthase A; found in 1 microbe, among them Escherichia coli; source PathBank
PG(19:0/19:0) => Ethanolamine; enzyme: Cardiolipin synthase C; found in 1 microbe, among them Escherichia coli; source PathBank
PG(19:0/19:0) => Glycerol; enzyme: Cardiolipin synthase A; found in 1 microbe, among them Escherichia coli; source PathBank
PG(16:0/18:1(9Z)) => Glycerol; enzyme: Cardiolipin synthase A; found in 1 microbe, among them Escherichia coli; source PathBank
PE(18:1(9Z)/16:1(9Z)) => Ethanolamine; enzyme: Cardiolipin synthase C; found in 1 microbe, among them Escherichia coli; source PathBank
PG(16:1(9Z)/18:1(9Z)) => Glycerol; enzyme: Cardiolipin synthase A; found in 1 microbe, among them Escherichia coli; source PathBank
PG(10:0/10:0) => Cytidine monophosphate; enzyme: Cardiolipin synthase (CMP-forming); found in 1 microbe, among them Saccharomyces cerevisiae; source PathBank
PG(10:0/10:0) => Cytidine monophosphate; enzyme: Cardiolipin synthase (CMP-forming); found in 1 microbe; source PathBank
Glycerol 3-phosphate => Cytidine monophosphate; enzyme: CDP-diacylglycerol--glycerol-3-phosphate 3-phosphatidyltransferase; found in 1 microbe; source PathBank
CDP-DG(12:0/24:0) => Cytidine monophosphate; enzyme: Cardiolipin synthase (CMP-forming); found in 1 microbe, among them Saccharomyces cerevisiae; source PathBank
CDP-DG(12:0/26:0) => Cytidine monophosphate; enzyme: Cardiolipin synthase (CMP-forming); found in 1 microbe, among them Saccharomyces cerevisiae; source PathBank
CDP-DG(12:0/26:1(11Z)) => Cytidine monophosphate; enzyme: Cardiolipin synthase (CMP-forming); found in 1 microbe; source PathBank
CDP-DG(12:0/26:1(9Z)) => Cytidine monophosphate; enzyme: Cardiolipin synthase (CMP-forming); found in 1 microbe, among them Saccharomyces cerevisiae; source PathBank
CDP-DG(12:0/28:0) => Cytidine monophosphate; enzyme: Cardiolipin synthase (CMP-forming); found in 1 microbe; source PathBank
CDP-DG(12:0/28:1(11Z)) => Cytidine monophosphate; enzyme: Cardiolipin synthase (CMP-forming); found in 1 microbe, among them Saccharomyces cerevisiae; source PathBank
CDP-DG(12:0/28:1(9Z)) => Cytidine monophosphate; enzyme: Cardiolipin synthase (CMP-forming); found in 1 microbe, among them Saccharomyces cerevisiae; source PathBank
CDP-DG(12:0/30:0) => Cytidine monophosphate; enzyme: Cardiolipin synthase (CMP-forming); found in 1 microbe, among them Saccharomyces cerevisiae; source PathBank
CDP-DG(14:0/22:0) => Cytidine monophosphate; enzyme: Cardiolipin synthase (CMP-forming); found in 1 microbe; source PathBank